Regulation of Brown Fat Adipogenesis by Protein Tyrosine Phosphatase 1B
Regulation of Brown Fat Adipogenesis by Protein Tyrosine Phosphatase 1B. Kosuke Matsuo, et al. PLoS One. 2011;6(1):e16446. PMC3031545, F8

PTP1B can regulate adipogenesis through insulin-dependent and insulin-independent pathways. Activation of cell surface receptors of insulin or IGF1 leads to phosphorylation of IRS proteins, activation of PI3K and MAPK pathway, and glucose uptake. Alterations in downstream signaling (summarized in Tseng et al. , ) lead to the initiation of transcriptional cascades that involve PPARγ, C/EBPs, and PGC1α and cause changes that are required for differentiation of brown adipocytes (expression of Glut4 and UCP1). PTP1B dephosphorylates IR and IRS1 in differentiated brown adipocytes and modulates insulin-stimulated glucose uptake. In addition, PTP1B regulates LKB1/AMPK signaling pathway in differentiated brown adipocytes. Conceivably, PTP1B also could modulate other affector(s) of cellular signaling to regulate transcription factors and cofactor to influence differentiation. Effects of KO, D/A and K/R on adipose differentiation, IR and IRS1 tyrosyl phosphorylation, glucose uptake, and LKB1/AMPK signaling are summarized. Alterations in KO, D/A and K/R are indicated with the symbol (+) and compared with WT (set at ++). Arrows indicate activation and T-shaped lines indicate repression. A dashed line indicates that the connection has not been completely established.

Possible Homo sapiens genes, matched automatically to the figure's text: IGF1, FAS, UCP1
Possible Mus musculus genes, matched automatically to the figure's text: da, Acc, Fas, Ucp1
